A biochemical reaction

## Equation
Chloroacetaldehyde + NAD+ + H2O <=> Chloroacetic acid + NADH + H+

## Compounds
  H2O (C00001, H2O)
  NAD+ (C00003, C21H28N7O14P2)
  NADH (C00004, C21H29N7O14P2)
  H+ (C00080, H)
  Chloroacetaldehyde (C06754, C2H3ClO)
  Chloroacetic acid (C06755, C2H3ClO2)

## Substrate-product pairs
  NAD+ / NADH (RC00001)
  Chloroacetaldehyde / Chloroacetic acid (RC00080)

## Pathways
  Chloroalkane and chloroalkene degradation (map00625)
  Metabolic pathways (map01100)
  Microbial metabolism in diverse environments (map01120)

The reaction described above: chloroacetaldehyde:NAD+ oxidoreductase
KEGG reaction R05286

## Enzymes
  aldehyde dehydrogenase (NAD+) (EC 1.2.1.3)

## Orthologs
  aldehyde dehydrogenase (NAD+) (ALDH, K00128): human ALDH2, ALDH1B1, ALDH3A2; budding yeast ALD5, HFD1, ALD3, ALD2, ALD4, ALD6; Arabidopsis ALDH2B7, ALDH3H1, ALDH2B4, ALDH22A1, ALDH3I1, ALDH3F1

## Cross-references
  RHEA: 30050
